Slc6a20a (MGI:MGI:2143217)
GO-CAM causal activity model. Organism: Mus musculus.

Annotated activities:
- Slc6a20a has L-proline transmembrane transporter activity [PMID 19029042]
- Slc6a20a acts causally upstream of or within proline transmembrane transport [PMID 19029042]
- Slc6a20a acts causally upstream of or within amino-acid betaine transport [PMID 19029042]